CCDC6: innate immunity interactions
Curated in InnateDB. Organism: Homo sapiens.

- CCDC6 interacts with POLR2F (transcriptional regulation; CCDC6 dna). chromatin immunoprecipitation assay, lymphocyte, Burkitt lymphoma cell line, PMID 23994473
- ZNF444 interacts with CCDC6 (physical association). anti tag coimmunoprecipitation, epithelial cell, embryonic kidney cell line, PMID 26186194